TGF beta Signaling (PW552591)

Organism: Homo sapiens
Category: Signaling

Description
The TGF beta signaling pathway plays a role in regulating various cellular processes, including growth, differentiation, and immune responses. It is initiated when TGF beta activates the TGF beta receptor, triggering a cascade of signaling events. This receptor activation leads to the activation of PI3K, which in turn activates the Akt complex. The Akt complex further activates Serine/threonine-protein kinase mTOR, a key regulator of cell growth and metabolism. mTOR then activates Ribosomal protein S6 kinase beta-1, involved in protein synthesis. Additionally, TGF-beta receptor type-1 activates the GRB2-SOS-IRS-SHC complex, which stimulates Ras-related protein Ral-A, leading to the activation of the RAF proto-oncogene serine/threonine-protein kinase without zinc. The signaling also involves the activation of TRAF4/6, which in turn activates the TRAF6-TAK1 complex. This complex activates MAP kinase-interacting serine/threonine-protein kinase 1 (MKNK1), which subsequently activates JNK (c-Jun N-terminal kinase). JNK then activates ATF-2 and Jun, important transcription factors. Moreover, MKNK1 also activates Proto-oncogene c-Fos, a key transcription factor involved in cellular responses. Another branch of the pathway involves the activation of Rho-related GTP-binding protein RhoC, which activates Rho-associated protein kinase 1. This kinase activates the Cofilin-actin-CAP1 complex, involved in cytoskeletal dynamics. Regarding cellular transport, Proto-oncogene c-Fos is translocated from the cytosol to the nucleus, where it regulates gene expression. These interactions collectively contribute to the modulation of cell behavior, including cell cycle progression, migration, and differentiation.

Proteins
Transforming growth factor beta-1 (TGFB1, P01137); Transforming growth factor beta-2 (TGFB2, P61812); Transforming growth factor beta-3 (TGFB3, P10600); RAC-alpha serine/threonine-protein kinase (AKT1, P31749); RAC-beta serine/threonine-protein kinase (AKT2, P31751); RAC-gamma serine/threonine-protein kinase (AKT3, Q9Y243); Insulin receptor substrate 1 (IRS1, P35568); SHC-transforming protein 1 (SHC1, P29353); Growth factor receptor-bound protein 2 (GRB2, P62993); Son of sevenless homolog 1 (SOS1, Q07889); TNF receptor-associated factor 6 (TRAF6, Q9Y4K3); Mitogen-activated protein kinase kinase kinase 7 (MAP3K7, O43318); Actin, cytoplasmic 1 (ACTB, P60709); Adenylyl cyclase-associated protein 1 (CAP1, Q01518); Cofilin-1 (CFL1, P23528); Mitogen-activated protein kinase 10 (MAPK10, P53779); Mitogen-activated protein kinase 9 (MAPK9, P45984); Cyclic AMP-dependent transcription factor ATF-2 (ATF2, P15336); Proto-oncogene c-Fos (FOS, P01100); RAF1; TRAF6

Genes in the diagram
TGFBR1, PIK3CA, PIK3CB, PIK3CD, PIK3R2, PIK3R3, MTOR, RPS6KB1, RALA, RAF1, MKNK1, RHOC, ROCK1, PIK3R1

Compounds and other labels in the diagram
Magnesium; Phosphate; Transcription factor